EC 2.7.7.23: UDP-N-acetylglucosamine diphosphorylase (part 2 of 2)

Reaction catalysed:
- N-acetyl-alpha-D-glucosamine 1-phosphate + UTP + H(+) = UDP-N-acetyl-alpha-D-glucosamine + diphosphate
Other names: N-acetylglucosamine-1-phosphate uridyltransferase; UDP-N-acetylglucosamine pyrophosphorylase
Comments:
- Part of the pathway for acetamido sugar biosynthesis in bacteria and archaea.
- The enzyme from several bacteria (e.g., Escherichia coli, Bacillus subtilis and Haemophilus influenzae) has been shown to be bifunctional and also to possess the activity of EC 2.3.1.157.
- The enzyme from plants and animals is also active toward N-acetyl-alpha-D-galactosamine 1-phosphate (cf. EC 2.7.7.83), while the bacterial enzyme shows low activity toward that substrate.
Class: Transferases (EC 2.-.-.-) > Transferring phosphorus-containing groups (EC 2.7.-.-) > Nucleotidyltransferases (EC 2.7.7.-)
Rhea reactions: N-acetyl-alpha-D-glucosamine 1-phosphate + UTP + H(+) = UDP-N-acetyl-alpha-D-glucosamine + diphosphate (RHEA:13509)
Cofactors recorded on its proteins: Mg(2+) (598), Co(2+) (3), Mn(2+) (3), Ca(2+) (1)
Pathways recorded on its proteins:
- Nucleotide-sugar biosynthesis; UDP-N-acetyl-alpha-D-glucosamine biosynthesis; UDP-N-acetyl-alpha-D-glucosamine from N-acetyl-alpha-D-glucosamine 1-phosphate (614)
- Nucleotide-sugar biosynthesis; UDP-N-acetyl-alpha-D-glucosamine biosynthesis; N-acetyl-alpha-D-glucosamine 1-phosphate from alpha-D-glucosamine 6-phosphate (route II) (603)
- Bacterial outer membrane biogenesis; LPS lipid A biosynthesis (596)

- Listeria monocytogenes serotype 4a (strain HCC23): glmU (B8DGM7)
- Listeria monocytogenes serotype 4b (strain CLIP80459): glmU (C1KYD1)
- Listeria monocytogenes serotype 4b (strain F2365): glmU (Q724L5)
- Listeria monocytogenes serovar 1/2a (strain ATCC BAA-679 / EGD-e): glmU (Q8YAD4)
- Listeria welshimeri serovar 6b (strain ATCC 35897 / DSM 20650 / CCUG 15529 / CIP 8149 / NCTC 11857 / SLCC 5334 / V8): glmU (A0AF03)
- Mannheimia succiniciproducens (strain KCTC 0769BP / MBEL55E): glmU (Q65R54)
- Maricaulis maris (strain MCS10) (Caulobacter maris): glmU (Q0AR24)
- Marinobacter nauticus (strain ATCC 700491 / DSM 11845 / VT8) (Marinobacter aquaeolei): glmU (A1U7H2)
- Marinomonas sp. (strain MWYL1): glmU (A6VTC6)
- Mesorhizobium japonicum (strain LMG 29417 / CECT 9101 / MAFF 303099) (Mesorhizobium loti (strain MAFF 303099)): glmU (Q98LX2)
- Methanocaldococcus jannaschii (strain ATCC 43067 / DSM 2661 / JAL-1 / JCM 10045 / NBRC 100440) (Methanococcus jannaschii): glmU (Q58501)
- Methanococcus aeolicus (strain ATCC BAA-1280 / DSM 17508 / OCM 812 / Nankai-3): Maeo_0642 (A6UUQ4)
- Methanococcus maripaludis (strain C5 / ATCC BAA-1333): MmarC5_0513 (A4FX98)
- Methanococcus maripaludis (strain C7 / ATCC BAA-1331): MmarC7_0329 (A6VG23)
- Methanococcus maripaludis (strain DSM 14266 / JCM 13030 / NBRC 101832 / S2 / LL): MMP1076 (Q6LYB5)
- Methanococcus vannielii (strain ATCC 35089 / DSM 1224 / JCM 13029 / OCM 148 / SB): Mevan_0399 (A6UP85)
- Methylibium petroleiphilum (strain ATCC BAA-1232 / LMG 22953 / PM1): glmU (A2SD80)
- Methylobacillus flagellatus (strain ATCC 51484 / DSM 6875 / VKM B-1610 / KT): glmU (Q1GXN2)
- Methylococcus capsulatus (strain ATCC 33009 / NCIMB 11132 / Bath): glmU (Q60CR2)
- Micrococcus luteus (strain ATCC 4698 / DSM 20030 / JCM 1464 / CCM 169 / CCUG 5858 / IAM 1056 / NBRC 3333 / NCIMB 9278 / NCTC 2665 / VKM Ac-2230) (Micrococcus lysodeikticus): glmU (C5C9D1)
- Microcystis aeruginosa (strain NIES-843 / IAM M-2473): glmU (B0JJ82)
- Moorella thermoacetica (strain ATCC 39073 / JCM 9320): glmU (Q2RMC5)
- Mus musculus (Mouse): Uap1 (Q91YN5)
- Mycobacterium avium (strain 104): glmU (A0QBW9)
- Mycobacterium bovis (strain ATCC BAA-935 / AF2122/97): glmU (Q7VF00)
- Mycobacterium bovis (strain BCG / Pasteur 1173P2): glmU (A1KHF6)
- Mycobacterium bovis (strain BCG / Tokyo 172 / ATCC 35737 / TMC 1019): glmU (C1AM09)
- Mycobacterium leprae (strain Br4923): glmU (B8ZU67)
- Mycobacterium leprae (strain TN): glmU (Q9CD44)
- Mycobacterium marinum (strain ATCC BAA-535 / M): glmU (B2HDJ0)
- Mycobacterium sp. (strain JLS): glmU (A3Q5G5)
- Mycobacterium sp. (strain KMS): glmU (A1UL17)
- Mycobacterium sp. (strain MCS): glmU (Q1B431)
- Mycobacterium tuberculosis (strain ATCC 25177 / H37Ra): glmU (A5U161)
- Mycobacterium tuberculosis (strain ATCC 25618 / H37Rv): glmU (P9WMN3)
- Mycobacterium tuberculosis (strain CDC 1551 / Oshkosh): glmU (P9WMN2)
- Mycobacterium ulcerans (strain Agy99): glmU (A0PW60)
- Mycolicibacterium gilvum (strain PYR-GCK) (Mycobacterium gilvum (strain PYR-GCK)): glmU (A4T6M7)
- Mycolicibacterium paratuberculosis (strain ATCC BAA-968 / K-10) (Mycobacterium paratuberculosis): glmU (Q741V3)
- Mycolicibacterium smegmatis (strain ATCC 700084 / mc(2)155) (Mycobacterium smegmatis): glmU (A0R3C7)
- Mycolicibacterium vanbaalenii (strain DSM 7251 / JCM 13017 / BCRC 16820 / KCTC 9966 / NRRL B-24157 / PYR-1) (Mycobacterium vanbaalenii): glmU (A1TEF5)
- Myxococcus xanthus (strain DK1622): glmU (Q1DCI1)
- Nautilia profundicola (strain ATCC BAA-1463 / DSM 18972 / AmH): glmU (B9LAA1)
- Neisseria gonorrhoeae: glmU (Q50986)
- Neisseria gonorrhoeae (strain ATCC 700825 / FA 1090): glmU (Q5F577)
- Neisseria meningitidis serogroup A / serotype 4A (strain DSM 15465 / Z2491): glmU (Q9JWN3)
- Neisseria meningitidis serogroup B (strain ATCC BAA-335 / MC58): glmU (Q9K1P3)
- Neisseria meningitidis serogroup C (strain 053442): glmU (A9LZT7)
- Neisseria meningitidis serogroup C / serotype 2a (strain ATCC 700532 / DSM 15464 / FAM18): glmU (A1KR65)
- Nitratidesulfovibrio vulgaris (strain ATCC 29579 / DSM 644 / CCUG 34227 / NCIMB 8303 / VKM B-1760 / Hildenborough) (Desulfovibrio vulgaris): glmU (Q728D5)
- Nitratidesulfovibrio vulgaris (strain DP4) (Desulfovibrio vulgaris): glmU (A1VAZ5)
- Nitratidesulfovibrio vulgaris (strain DSM 19637 / Miyazaki F) (Desulfovibrio vulgaris): glmU (B8DKH2)
- Nitratiruptor sp. (strain SB155-2): glmU (A6Q403)
- Nitrobacter hamburgensis (strain DSM 10229 / NCIMB 13809 / X14): glmU (Q1QME9)
- Nitrobacter winogradskyi (strain ATCC 25391 / DSM 10237 / CIP 104748 / NCIMB 11846 / Nb-255): glmU (Q3SRP6)
- Nitrosococcus oceani (strain ATCC 19707 / BCRC 17464 / JCM 30415 / NCIMB 11848 / C-107): glmU (Q3J6N3)
- Nitrosomonas europaea (strain ATCC 19718 / CIP 103999 / KCTC 2705 / NBRC 14298): glmU (Q82XP7)
- Nitrosomonas eutropha (strain DSM 101675 / C91 / Nm57): glmU (Q0AJA8)
- Nitrosospira multiformis (strain ATCC 25196 / NCIMB 11849 / C 71): glmU (Q2YCA1)
- Nocardia farcinica (strain IFM 10152): glmU (Q5YQ11)
- Nostoc punctiforme (strain ATCC 29133 / PCC 73102): glmU (B2IU73)
- Nostoc sp. (strain PCC 7120 / SAG 25.82 / UTEX 2576): glmU (Q8YQB2)
- Novosphingobium aromaticivorans (strain ATCC 700278 / DSM 12444 / CCUG 56034 / CIP 105152 / NBRC 16084 / F199): glmU (Q2G929)
- Oceanobacillus iheyensis (strain DSM 14371 / CIP 107618 / JCM 11309 / KCTC 3954 / HTE831): glmU (Q8CXP9)
- Oenococcus oeni (strain ATCC BAA-331 / PSU-1): glmU (Q04DS4)
- Oleidesulfovibrio alaskensis (strain ATCC BAA-1058 / DSM 17464 / G20) (Desulfovibrio alaskensis): glmU (Q313W4)
- Paenarthrobacter aurescens (strain TC1): glmU (A1R4G1)
- Paraburkholderia phymatum (strain DSM 17167 / CIP 108236 / LMG 21445 / STM815) (Burkholderia phymatum): glmU (B2JIL7)
- Paraburkholderia phytofirmans (strain DSM 17436 / LMG 22146 / PsJN) (Burkholderia phytofirmans): glmU (B2T6U5)
- Paraburkholderia xenovorans (strain LB400): glmU (Q13T65)
- Paracidovorax citrulli (strain AAC00-1) (Acidovorax citrulli): glmU (A1TUE2)
- Paracoccus denitrificans (strain Pd 1222): glmU (A1AZN6)
- Paramagnetospirillum magneticum (strain ATCC 700264 / AMB-1) (Magnetospirillum magneticum): glmU (Q2W7U1)
- Parasynechococcus marenigrum (strain WH8102): glmU (Q7U7I0)
- Parvibaculum lavamentivorans (strain DS-1 / DSM 13023 / NCIMB 13966): glmU (A7HXP0)
- Pasteurella multocida (strain Pm70): glmU (Q9CK29)
- Pectobacterium atrosepticum (strain SCRI 1043 / ATCC BAA-672) (Erwinia carotovora subsp. atroseptica): glmU (Q6CYJ8)
- Pectobacterium carotovorum subsp. carotovorum (strain PC1): glmU (C6DJH5)
- Pediococcus pentosaceus (strain ATCC 25745 / CCUG 21536 / LMG 10740 / 183-1w): glmU (Q03HD2)
- Pelobacter propionicus (strain DSM 2379 / NBRC 103807 / OttBd1): glmU (A1ALB2)
- Pelotomaculum thermopropionicum (strain DSM 13744 / JCM 10971 / SI): glmU (A5D662)
- Photobacterium profundum (strain SS9): glmU (Q6LLH1)
- Photorhabdus laumondii subsp. laumondii (strain DSM 15139 / CIP 105565 / TT01) (Photorhabdus luminescens subsp. laumondii): glmU (Q7NA96)
- Picosynechococcus sp. (strain ATCC 27264 / PCC 7002 / PR-6) (Agmenellum quadruplicatum): glmU (B1XLT6)
- Polaromonas naphthalenivorans (strain CJ2): glmU (A1VJM6)
- Polaromonas sp. (strain JS666 / ATCC BAA-500): glmU (Q12FR3)
- Priestia megaterium (Bacillus megaterium): glmU (P28017)
- Prochlorococcus marinus (strain AS9601): glmU (A2BQ92)
- Prochlorococcus marinus (strain MIT 9211): glmU (A9BAV8)
- Prochlorococcus marinus (strain MIT 9215): glmU (A8G3X7)
- Prochlorococcus marinus (strain MIT 9301): glmU (A3PBY5)
- Prochlorococcus marinus (strain MIT 9312): glmU (Q31BS3)
- Prochlorococcus marinus (strain MIT 9313): glmU (Q7V8F2)
- Prochlorococcus marinus (strain MIT 9515): glmU (A2BVS4)
- Prochlorococcus marinus (strain NATL2A): glmU (Q46LT9)
- Prochlorococcus marinus (strain SARG / CCMP1375 / SS120): glmU (Q7VBP2)
- Prochlorococcus marinus subsp. pastoris (strain CCMP1986 / NIES-2087 / MED4): glmU (Q7V274)
- Proteus mirabilis (strain HI4320): glmU (B4F0E9)
- Pseudarthrobacter chlorophenolicus (strain ATCC 700700 / DSM 12829 / CIP 107037 / JCM 12360 / KCTC 9906 / NCIMB 13794 / A6) (Arthrobacter chlorophenolicus): glmU (B8HFD9)
- Pseudoalteromonas atlantica (strain T6c / ATCC BAA-1087): glmU (Q15P09)
- Pseudoalteromonas translucida (strain TAC 125): glmU (Q3IK30)
- Pseudomonas aeruginosa (strain ATCC 15692 / DSM 22644 / CIP 104116 / JCM 14847 / LMG 12228 / 1C / PRS 101 / PAO1): glmU (Q9HT22)
- Pseudomonas aeruginosa (strain LESB58): glmU (B7V789)
- Pseudomonas aeruginosa (strain UCBPP-PA14): glmU (Q02DF6)
- Pseudomonas entomophila (strain DSM 28517 / CCUG 61470 / CECT 7985 / L48): glmU (Q1I2I9)
- Pseudomonas fluorescens (strain ATCC BAA-477 / NRRL B-23932 / Pf-5): glmU (Q4K3B1)
- Pseudomonas fluorescens (strain Pf0-1): glmU (Q3K443)
- Pseudomonas fluorescens (strain SBW25): glmU (C3K1E4)
- Pseudomonas paraeruginosa (strain DSM 24068 / PA7) (Pseudomonas aeruginosa (strain PA7)): glmU (A6VF30)
- Pseudomonas putida (strain ATCC 47054 / DSM 6125 / CFBP 8728 / NCIMB 11950 / KT2440): glmU (Q88BX6)
- Pseudomonas putida (strain ATCC 700007 / DSM 6899 / JCM 31910 / BCRC 17059 / LMG 24140 / F1): glmU (A5WBA1)
- Pseudomonas putida (strain GB-1): glmU (B0KRA6)
- Pseudomonas savastanoi pv. phaseolicola (strain 1448A / Race 6) (Pseudomonas syringae pv. phaseolicola (strain 1448A / Race 6)): glmU (Q48BG7)
- Pseudomonas syringae pv. syringae (strain B728a): glmU (Q4ZL26)
- Pseudomonas syringae pv. tomato (strain ATCC BAA-871 / DC3000): glmU (Q87TT6)
- Pseudothermotoga lettingae (strain ATCC BAA-301 / DSM 14385 / NBRC 107922 / TMO) (Thermotoga lettingae): glmU (A8F4D4)
- Psychrobacter arcticus (strain DSM 17307 / VKM B-2377 / 273-4): glmU (Q4FPY8)
- Psychrobacter cryohalolentis (strain ATCC BAA-1226 / DSM 17306 / VKM B-2378 / K5): glmU (Q1Q830)
- Psychrobacter sp. (strain PRwf-1): glmU (A5WHT0)
- Psychromonas ingrahamii (strain DSM 17664 / CCUG 51855 / 37): glmU (A1SZH6)
- Ralstonia nicotianae (strain ATCC BAA-1114 / GMI1000) (Ralstonia solanacearum): glmU (Q8Y304)
- Ralstonia pickettii (strain 12J): glmU (B2UD47)
- Rhizobium etli (strain ATCC 51251 / DSM 11541 / JCM 21823 / NBRC 15573 / CFN 42): glmU (Q2K8G2)
- Rhizobium etli (strain CIAT 652): glmU (B3PZN3)
- Rhizobium johnstonii (strain DSM 114642 / LMG 32736 / 3841) (Rhizobium leguminosarum bv. viciae): glmU (Q1MGP8)
- Rhizobium leguminosarum bv. trifolii (strain WSM2304): glmU (B5ZP51)
- Rhizobium meliloti (strain 1021) (Ensifer meliloti) (Sinorhizobium meliloti): glmU (Q92PS3)
- Rhizobium rhizogenes (strain K84 / ATCC BAA-868) (Agrobacterium radiobacter): glmU (B9JF80)
- Rhizorhabdus wittichii (strain DSM 6014 / CCUG 31198 / JCM 15750 / NBRC 105917 / EY 4224 / RW1) (Sphingomonas wittichii): glmU (A5VF26)
- Rhodococcus jostii (strain RHA1): glmU (Q0S4N3)
- Rhodococcus opacus (strain B4): glmU (C1AY41)
- Rhodopseudomonas palustris (strain ATCC BAA-98 / CGA009): glmU (Q6N6F8)
- Rhodopseudomonas palustris (strain BisA53): glmU (Q07MW2)
- Rhodopseudomonas palustris (strain BisB18): glmU (Q214N1)
- Rhodopseudomonas palustris (strain BisB5): glmU (Q136Z3)
- Rhodopseudomonas palustris (strain HaA2): glmU (Q2IW53)
- Rhodopseudomonas palustris (strain TIE-1): glmU (B3QIT8)
- Rhodospirillum rubrum (strain ATCC 11170 / ATH 1.1.1 / DSM 467 / LMG 4362 / NCIMB 8255 / S1): glmU (Q2RPX0)
- Rippkaea orientalis (strain PCC 8801 / RF-1) (Cyanothece sp. (strain PCC 8801)): glmU (B7JVE8)
- Roseobacter denitrificans (strain ATCC 33942 / OCh 114) (Erythrobacter sp. (strain OCh 114)) (Roseobacter denitrificans): glmU (Q163N8)
- Rubrobacter xylanophilus (strain DSM 9941 / JCM 11954 / NBRC 16129 / PRD-1): glmU (Q1AXL7)
- Ruegeria pomeroyi (strain ATCC 700808 / DSM 15171 / DSS-3) (Silicibacter pomeroyi): glmU (Q5LPQ1)
- Ruegeria sp. (strain TM1040) (Silicibacter sp.): glmU (Q1GIQ5)
- Ruthia magnifica subsp. Calyptogena magnifica: glmU (A1AXS8)
- Saccharomyces cerevisiae (strain ATCC 204508 / S288c) (Baker's yeast): QRI1 (P43123)
- Saccharophagus degradans (strain 2-40 / ATCC 43961 / DSM 17024): glmU (Q21DL5)
- Salmonella agona (strain SL483): glmU (B5EYZ3)
- Salmonella arizonae (strain ATCC BAA-731 / CDC346-86 / RSK2980): glmU (A9MJS2)
- Salmonella choleraesuis (strain SC-B67): glmU (Q57HY1)
- Salmonella dublin (strain CT_02021853): glmU (B5FN29)
- Salmonella enteritidis PT4 (strain P125109): glmU (B5QUS1)
- Salmonella gallinarum (strain 287/91 / NCTC 13346): glmU (B5RFW6)
- Salmonella heidelberg (strain SL476): glmU (B4TAW9)
- Salmonella newport (strain SL254): glmU (B4SYC8)
- Salmonella paratyphi A (strain AKU_12601): glmU (B5BIN3)
- Salmonella paratyphi A (strain ATCC 9150 / SARB42): glmU (Q5PKV8)
- Salmonella paratyphi B (strain ATCC BAA-1250 / SPB7): glmU (A9MXA3)
- Salmonella schwarzengrund (strain CVM19633): glmU (B4TN27)
- Salmonella typhi: glmU (Q8Z2Q3)
- Salmonella typhimurium (strain LT2 / SGSC1412 / ATCC 700720): glmU (Q8ZKX0)
- Schizosaccharomyces pombe (strain 972 / ATCC 24843) (Fission yeast): uap1 (O94617)
- Serratia proteamaculans (strain 568): glmU (A8G7N0)
- Shewanella amazonensis (strain ATCC BAA-1098 / SB2B): glmU (A1SBT8)
- Shewanella baltica (strain OS155 / ATCC BAA-1091): glmU (A3DAR2)
- Shewanella baltica (strain OS185): glmU (A6WUI8)
- Shewanella baltica (strain OS195): glmU (A9KX04)
- Shewanella baltica (strain OS223): glmU (B8EDU8)
- Shewanella denitrificans (strain OS217 / ATCC BAA-1090 / DSM 15013): glmU (Q12HQ5)
- Shewanella frigidimarina (strain NCIMB 400): glmU (Q07VU6)
- Shewanella halifaxensis (strain HAW-EB4): glmU (B0TQE8)
- Shewanella loihica (strain ATCC BAA-1088 / PV-4): glmU (A3QJQ7)
- Shewanella oneidensis (strain ATCC 700550 / JCM 31522 / CIP 106686 / LMG 19005 / NCIMB 14063 / MR-1): glmU (Q8E8C2)
- Shewanella pealeana (strain ATCC 700345 / ANG-SQ1): glmU (A8HAG0)
- Shewanella piezotolerans (strain WP3 / JCM 13877): glmU (B8CVU0)
- Shewanella putrefaciens (strain CN-32 / ATCC BAA-453): glmU (A4YCH6)
- Shewanella sediminis (strain HAW-EB3): glmU (A8G1W3)
- Shewanella sp. (strain ANA-3): glmU (A0L2S6)
- Shewanella sp. (strain MR-4): glmU (Q0HD81)
- Shewanella sp. (strain MR-7): glmU (Q0HPG3)
- Shewanella sp. (strain W3-18-1): glmU (A1RQA8)
- Shewanella woodyi (strain ATCC 51908 / MS32): glmU (B1KQ31)
- Shigella boydii serotype 18 (strain CDC 3083-94 / BS512): glmU (B2TUP5)
- Shigella boydii serotype 4 (strain Sb227): glmU (Q31UN0)
- Shigella dysenteriae serotype 1 (strain Sd197): glmU (Q329R9)
- Shigella flexneri: glmU (Q83IY3)
- Shigella flexneri serotype 5b (strain 8401): glmU (Q0SYU6)
- Shigella sonnei (strain Ss046): glmU (Q3YVN4)
- Shouchella clausii (strain KSM-K16) (Alkalihalobacillus clausii): glmU (Q5WAD9)
- Sinorhizobium fredii (strain NBRC 101917 / NGR234): glmU (C3MCF7)
- Sinorhizobium medicae (strain WSM419) (Ensifer medicae): glmU (A6U9C1)
- Sodalis glossinidius (strain morsitans): glmU (Q2NQ84)
- Solibacter usitatus (strain Ellin6076): glmU (Q01YD9)
- Sorangium cellulosum (strain So ce56) (Polyangium cellulosum (strain So ce56)): glmU (A9FSV7)
- Sphingopyxis alaskensis (strain DSM 13593 / LMG 18877 / RB2256) (Sphingomonas alaskensis): glmU (Q1GTD8)
- Staphylococcus aureus (strain COL): glmU (Q5HIH6)
- Staphylococcus aureus (strain MRSA252): glmU (Q6GJH2)
- Staphylococcus aureus (strain MSSA476): glmU (Q6GBY9)
- Staphylococcus aureus (strain MW2): glmU (Q8NXZ7)
- Staphylococcus aureus (strain Mu50 / ATCC 700699): glmU (Q99WA4)
- Staphylococcus aureus (strain N315): glmU (Q7A7B4)
- Staphylococcus aureus (strain NCTC 8325 / PS 47): glmU (Q2G0S3)
- Staphylococcus aureus (strain USA300): glmU (Q2FJE2)
- Staphylococcus aureus (strain bovine RF122 / ET3-1): glmU (Q2YVU6)
- Staphylococcus carnosus (strain TM300): glmU (B9DLD6)
- Staphylococcus epidermidis: glmU (Q937Z1)
- Staphylococcus epidermidis (strain ATCC 12228 / FDA PCI 1200): glmU (Q8CMT0)
- Staphylococcus epidermidis (strain ATCC 35984 / DSM 28319 / BCRC 17069 / CCUG 31568 / BM 3577 / RP62A): glmU (Q5HRQ6)
- Staphylococcus haemolyticus (strain JCSC1435): glmU (Q4L3F6)
- Staphylococcus saprophyticus subsp. saprophyticus (strain ATCC 15305 / DSM 20229 / NCIMB 8711 / NCTC 7292 / S-41): glmU (Q49V08)
- Stenotrophomonas maltophilia (strain K279a): glmU (B2FHY5)
- Stenotrophomonas maltophilia (strain R551-3): glmU (B4SJR6)
- Streptococcus agalactiae serotype III (strain NEM316): glmU (Q8E409)
- Streptococcus agalactiae serotype Ia (strain ATCC 27591 / A909 / CDC SS700): glmU (Q3JZY6)
- Streptococcus agalactiae serotype V (strain ATCC BAA-611 / 2603 V/R): glmU (Q8DYE6)
- Streptococcus equi subsp. zooepidemicus (strain ATCC 35246 / C74-63): glmU (Q8GQP7)
- Streptococcus gordonii (strain Challis / ATCC 35105 / BCRC 15272 / CH1 / DL1 / V288): glmU (A8AY88)
- Streptococcus mutans serotype c (strain ATCC 700610 / UA159): glmU (Q8DSX2)
- Streptococcus pneumoniae (strain 70585): glmU (C1C6W6)
- Streptococcus pneumoniae (strain ATCC BAA-255 / R6): glmU (Q8DQ18)
- Streptococcus pneumoniae (strain Hungary19A-6): glmU (B1IBE8)
- Streptococcus pneumoniae (strain JJA): glmU (C1CDY3)
- Streptococcus pneumoniae (strain Taiwan19F-14): glmU (C1CRR4)
- Streptococcus pneumoniae serotype 19F (strain G54): glmU (B5E4A8)
- Streptococcus pneumoniae serotype 2 (strain D39 / NCTC 7466): glmU (Q04KU2)
- Streptococcus pneumoniae serotype 4 (strain ATCC BAA-334 / TIGR4): glmU (Q97R46)
- Streptococcus pyogenes serotype M1: glmU (Q9A163)
- Streptococcus pyogenes serotype M12 (strain MGAS2096): glmU (Q1JD75)
- Streptococcus pyogenes serotype M12 (strain MGAS9429): glmU (Q1JN46)
- Streptococcus pyogenes serotype M18 (strain MGAS8232): glmU (Q8P286)
- Streptococcus pyogenes serotype M28 (strain MGAS6180): glmU (Q48UZ1)
- Streptococcus pyogenes serotype M3 (strain ATCC BAA-595 / MGAS315): glmU (P0DB62)
- Streptococcus pyogenes serotype M3 (strain SSI-1): glmU (P0DB63)
- Streptococcus pyogenes serotype M4 (strain MGAS10750): glmU (Q1J847)
- Streptococcus pyogenes serotype M49 (strain NZ131): glmU (B5XK49)
- Streptococcus pyogenes serotype M5 (strain Manfredo): glmU (A2RG45)
- Streptococcus pyogenes serotype M6 (strain ATCC BAA-946 / MGAS10394): glmU (Q5XDJ2)
- Streptococcus sanguinis (strain SK36): glmU (A3CPC4)
- Streptococcus suis (strain 05ZYH33): glmU (A4VWR1)
- Streptococcus suis (strain 98HAH33): glmU (A4W313)
- Streptococcus thermophilus (strain ATCC BAA-250 / LMG 18311): glmU (Q5M5C8)
- Streptococcus thermophilus (strain ATCC BAA-491 / LMD-9): glmU (Q03LQ1)
- Streptococcus thermophilus (strain CNRZ 1066): glmU (Q5M0U2)
- Streptococcus uberis (strain ATCC BAA-854 / 0140J): glmU (B9DRD5)
- Streptomyces avermitilis (strain ATCC 31267 / DSM 46492 / JCM 5070 / NBRC 14893 / NCIMB 12804 / NRRL 8165 / MA-4680): glmU (Q82HE8)
- Streptomyces coelicolor (strain ATCC BAA-471 / A3(2) / M145): glmU (Q8CJX6)
- Streptomyces griseus subsp. griseus (strain JCM 4626 / CBS 651.72 / NBRC 13350 / KCC S-0626 / ISP 5235): glmU (B1VUI7)
- Stutzerimonas stutzeri (strain A1501) (Pseudomonas stutzeri): glmU (A4VS60)
- Sulfurimonas denitrificans (strain ATCC 33889 / DSM 1251) (Thiomicrospira denitrificans (strain ATCC 33889 / DSM 1251)): glmU (Q30RT9)
- Sulfurisphaera tokodaii (strain DSM 16993 / JCM 10545 / NBRC 100140 / 7) (Sulfolobus tokodaii): STK_04520 (Q975F9)
- Sulfurovum sp. (strain NBC37-1): glmU (A6QBC4)
- Symbiobacterium thermophilum (strain DSM 24528 / JCM 14929 / IAM 14863 / T): glmU (Q67JC8)
- Synechococcus elongatus (strain ATCC 33912 / PCC 7942 / FACHB-805) (Anacystis nidulans R2): glmU (Q31RJ9)
- Synechococcus sp. (strain ATCC 27144 / PCC 6301 / SAUG 1402/1) (Anacystis nidulans): glmU (Q5N2Q6)
- Synechococcus sp. (strain CC9311): glmU (Q0I9Y4)
- Synechococcus sp. (strain CC9605): glmU (Q3AKJ8)
- Synechococcus sp. (strain CC9902): glmU (Q3AVF3)
- Synechococcus sp. (strain JA-2-3B'a(2-13)) (Cyanobacteria bacterium Yellowstone B-Prime): glmU (Q2JII9)
- Synechococcus sp. (strain JA-3-3Ab) (Cyanobacteria bacterium Yellowstone A-Prime): glmU (Q2JVA4)
- Synechococcus sp. (strain RCC307): glmU (A5GT42)
- Synechocystis sp. (strain ATCC 27184 / PCC 6803 / Kazusa): glmU (Q55504)
- Syntrophomonas wolfei subsp. wolfei (strain DSM 2245B / Goettingen): glmU (Q0B0S9)
- Syntrophotalea carbinolica (strain DSM 2380 / NBRC 103641 / GraBd1) (Pelobacter carbinolicus): glmU (Q3A0D8)
- Thermoanaerobacter pseudethanolicus (strain ATCC 33223 / 39E) (Clostridium thermohydrosulfuricum): glmU (B0KBF5)
- Thermobifida fusca (strain YX): glmU (Q47SW5)
- Thermodesulfovibrio yellowstonii (strain ATCC 51303 / DSM 11347 / YP87): glmU (B5YHS4)
- Thermosipho africanus (strain TCF52B): glmU (B7IFM4)
- Thermosipho melanesiensis (strain DSM 12029 / CIP 104789 / BI429): glmU (A6LJD6)
- Thermosynechococcus vestitus (strain NIES-2133 / IAM M-273 / BP-1): glmU (Q8DLT5)
- Thermotoga maritima (strain ATCC 43589 / DSM 3109 / JCM 10099 / NBRC 100826 / MSB8): glmU (Q9X1W4)
- Thermotoga petrophila (strain ATCC BAA-488 / DSM 13995 / JCM 10881 / RKU-1): glmU (A5ILV3)
- Thermotoga sp. (strain RQ2): glmU (B1LBD9)
- Thermus thermophilus (strain ATCC 27634 / DSM 579 / HB8): glmU (Q5SLA8)
- Thermus thermophilus (strain ATCC BAA-163 / DSM 7039 / HB27): glmU (Q72LP1)
- Thioalkalivibrio sulfidiphilus (strain HL-EbGR7): glmU (B8GRB6)
- Thiobacillus denitrificans (strain ATCC 25259 / T1): glmU (Q3SF69)
- Tolumonas auensis (strain DSM 9187 / NBRC 110442 / TA 4): glmU (C4L8R0)
- Trichlorobacter lovleyi (strain ATCC BAA-1151 / DSM 17278 / SZ) (Geobacter lovleyi): glmU (B3E414)
- Trichodesmium erythraeum (strain IMS101): glmU (Q118R6)
- Trichormus variabilis (strain ATCC 29413 / PCC 7937) (Anabaena variabilis): glmU (Q3MC88)
- Tropheryma whipplei (strain TW08/27) (Whipple's bacillus): glmU (Q83NE5)
- Tropheryma whipplei (strain Twist) (Whipple's bacillus): glmU (Q83GR0)
- Vesicomyosocius okutanii subsp. Calyptogena okutanii (strain HA): glmU (A5CVK9)
- Vibrio campbellii (strain ATCC BAA-1116): glmU (A7N0Z7)
- Vibrio cholerae serotype O1 (strain ATCC 39315 / El Tor Inaba N16961): glmU (Q9KNH7)
- Vibrio cholerae serotype O1 (strain ATCC 39541 / Classical Ogawa 395 / O395): glmU (A5F461)
- Vibrio cholerae serotype O1 (strain M66-2): glmU (C3LSI7)
- Vibrio parahaemolyticus serotype O3:K6 (strain RIMD 2210633): glmU (Q87KB0)
- Vibrio vulnificus (strain CMCP6): glmU (Q8DDG6)
- Vibrio vulnificus (strain YJ016): glmU (Q7MGI2)
- Wigglesworthia glossinidia brevipalpis: glmU (Q8D3J1)
- Wolbachia pipientis wMel: glmU (Q73IM4)
- Wolbachia sp. subsp. Brugia malayi (strain TRS): glmU (Q5GTJ4)
- Wolinella succinogenes (strain ATCC 29543 / DSM 1740 / CCUG 13145 / JCM 31913 / LMG 7466 / NCTC 11488 / FDC 602W) (Vibrio succinogenes): glmU (Q7M7T9)
- Xanthobacter versatilis: glmU (A7INP6)
- Xanthomonas campestris pv. campestris (strain 8004): glmU (Q4UQF8)
- Xanthomonas campestris pv. campestris (strain ATCC 33913 / DSM 3586 / NCPPB 528 / LMG 568 / P 25): glmU (Q8PCZ1)
- Xanthomonas campestris pv. campestris (strain B100): glmU (B0RWB8)
- Xanthomonas citri pv. citri (strain 306): glmU (Q8PGH2)
- Xanthomonas euvesicatoria pv. vesicatoria (strain 85-10) (Xanthomonas campestris pv. vesicatoria): glmU (Q3BP20)
- Xanthomonas oryzae pv. oryzae (strain KACC10331 / KXO85): glmU (Q5H4Y0)
- Xanthomonas oryzae pv. oryzae (strain MAFF 311018): glmU (Q2P7P9)
- Xylella fastidiosa (strain 9a5c): glmU (Q9PE88)
- Xylella fastidiosa (strain M12): glmU (B0U595)
- Xylella fastidiosa (strain M23): glmU (B2I874)
- Xylella fastidiosa (strain Temecula1 / ATCC 700964): glmU (Q87E93)
- Yersinia enterocolitica serotype O:8 / biotype 1B (strain NCTC 13174 / 8081): glmU (A1JTC3)
- Yersinia pestis: glmU (Q8Z9S7)
- Yersinia pestis (strain Pestoides F): glmU (A4TSJ5)
- Yersinia pestis bv. Antiqua (strain Antiqua): glmU (Q1C097)
- Yersinia pestis bv. Antiqua (strain Nepal516): glmU (Q1CCH7)
- Yersinia pseudotuberculosis serotype I (strain IP32953): glmU (Q663R0)
- Yersinia pseudotuberculosis serotype IB (strain PB1/+): glmU (B2K849)
- Yersinia pseudotuberculosis serotype O:1b (strain IP 31758): glmU (A7FPD8)
- Yersinia pseudotuberculosis serotype O:3 (strain YPIII): glmU (B1JRN4)
- Zymomonas mobilis subsp. mobilis (strain ATCC 31821 / ZM4 / CP4): glmU (Q5NQ83)
